NIP1 (SGD:S000004926)
GO-CAM causal activity model. Organism: Saccharomyces cerevisiae S288C.

Annotated activities:
- NIP1 has mRNA binding [high throughput direct assay: PMID 23222640]
- NIP1 acts in translational initiation [direct assay, mutant phenotype: PMID 9671501, PMID 9722586]
- NIP1 has protein complex scaffold activity [physical interaction: PMID 28297669]
- NIP1 has translation initiation factor activity [direct assay: PMID 9671501]
- NIP1 has translation initiation factor binding; input SUI1 [physical interaction: PMID 15145951]
- NIP1 has translation initiation factor binding [direct assay: PMID 15145951]
Other statements:
- NIP1 (located in cytoplasm) [direct assay: PMID 1332047]
- NIP1 (located in cytoplasm) [high throughput direct assay: PMID 11914276]
- NIP1 (located in cytoplasmic stress granule) [direct assay: PMID 19470581]
- NIP1 (located in cytoplasmic stress granule) [high throughput direct assay: PMID 26777405]
- NIP1 (part of eukaryotic translation initiation factor 3 complex) [direct assay: PMID 9660829]
- NIP1 (part of eukaryotic translation initiation factor 3 complex) [direct assay: PMID 9671501]
- NIP1 (part of multi-eIF complex) [direct assay: PMID 11018020]
- NIP1 (part of multi-eIF complex) [direct assay: PMID 15838098]